Nalmefene (USAN/INN)
KEGG drug D05111
Also called: Selincro (TN)

## Properties
  Formula: C21H25NO3
  Exact mass: 339.1834
  Mol weight: 339.43

## Efficacy
  Antialcohol dependence, Narcotic antagonist, Opioid receptor partial agonist/antagonist

## Targets
  OPRM1
  OPRK1
  OPRD1

## Pathways of the targets
  Neuroactive ligand-receptor interaction (hsa04080)

## Class
  Analgesic
  DG01586  Opioid receptor antagonist
  DG01587  Opioid receptor agonist/antagonist

## Classification
  Anatomical Therapeutic Chemical (ATC) classification > N NERVOUS SYSTEM > N07 OTHER NERVOUS SYSTEM DRUGS > N07B DRUGS USED IN ADDICTIVE DISORDERS > N07BB Drugs used in alcohol dependence > N07BB05 Nalmefene
  Drug groups > Analgesic > DG01586  Opioid receptor antagonist > DG00998  Nalmefene
  Drug groups > Analgesic > DG01587  Opioid receptor agonist/antagonist > DG00998  Nalmefene
  Target-based classification of drugs > G Protein-coupled receptors > Rhodopsin family > Opioid > OPRM1
  Target-based classification of drugs > G Protein-coupled receptors > Rhodopsin family > Opioid > OPRK1
  Target-based classification of drugs > G Protein-coupled receptors > Rhodopsin family > Opioid > OPRD1

## Comment
  Same as: C08027
  ATC code: N07BB05
  Chemical structure group: DG00998
  Product (DG00998): D02104<US> D10812<JP>

## Cross-references
  CAS: 55096-26-9
  PubChem: 47206836
  ChEBI: 7457
  LigandBox: D05111
  J-GLOBAL: J23.288B
